(+)-pulegone reductase
Rhea reaction RHEA:25641

Enzyme classification: EC 1.3.1.81, (+)-pulegone reductase
Equation: (1R,4S)-menthone + NADP(+) = (R)-pulegone + NADPH + H(+)
Left side:
- (1R,4S)-menthone [(−)-menthone]: CHEBI:15410; formula C10H18O, charge 0; SMILES CC(C)[C@@H]1CC[C@@H](C)CC1=O
- NADP(+) [NADP(3−)]: CHEBI:58349; formula C21H25N7O17P3, charge -3; SMILES NC(=O)c1ccc[n+]([C@@H]2O[C@H](COP(=O)([O-])OP(=O)([O-])OC[C@H]3O[C@@H](n4cnc5c(N)ncnc54)[C@H](OP(=O)([O-])[O-])[C@@H]3O)[C@@H](O)[C@H]2O)c1
Right side:
- (R)-pulegone [(+)-pulegone]: CHEBI:35596; formula C10H16O, charge 0; SMILES CC(C)=C1CC[C@@H](C)CC1=O
- NADPH [NADPH(4−)]: CHEBI:57783; formula C21H26N7O17P3, charge -4; SMILES NC(=O)C1=CN([C@@H]2O[C@H](COP(=O)([O-])OP(=O)([O-])OC[C@H]3O[C@@H](n4cnc5c(N)ncnc54)[C@H](OP(=O)([O-])[O-])[C@@H]3O)[C@@H](O)[C@H]2O)C=CC1
- H(+) [hydron]: CHEBI:15378; formula H, charge 1; SMILES [H+]
Reaction SMILES (left to right): CC(C)[C@@H]1CC[C@@H](C)CC1=O.NC(=O)C1=CC=C[N+]([C@@H]2O[C@H](COP(=O)([O-])OP(=O)([O-])OC[C@H]3O[C@@H](N4C=NC5=C4N=CN=C5N)[C@H](OP(=O)([O-])[O-])[C@@H]3O)[C@@H](O)[C@H]2O)=C1>>CC(C)=C1CC[C@@H](C)CC1=O.NC(=O)C1=CN([C@@H]2O[C@H](COP(=O)([O-])OP(=O)([O-])OC[C@H]3O[C@@H](N4C=NC5=C4N=CN=C5N)[C@H](OP(=O)([O-])[O-])[C@@H]3O)[C@@H](O)[C@H]2O)C=CC1.[H+]
Status: approved, chemically balanced.
Gene Ontology function: GO:0052579 (+)-pulegone reductase (NADP+) activity
Cross-references: MetaCyc RXN-5163; KEGG R06419

Enzymes curated in Swiss-Prot (1 proteins, 1 organisms):
- Mentha piperita (Peppermint) (Mentha aquatica x Mentha spicata): (+)-pulegone reductase (Q6WAU0; experimental; PMID:13679086)

Literature: PMID:15542490, PMID:13679086
